Organism: Streptococcus suis (strain 98HAH33)

Sub-pathway: L-isoleucine from 2-oxobutanoate
Step 2 of 4: Ketol-acid reductoisomerase (NADP(+)), gene ilvC (SSU98_1889), UniProt A4W3V8, EC 1.1.1.86
  (2R)-2,3-dihydroxy-3-methylbutanoate + NADP(+) = (2S)-2-acetolactate + NADPH + H(+) [RHEA:22068]
  (2R,3R)-2,3-dihydroxy-3-methylpentanoate + NADP(+) = (S)-2-ethyl-2-hydroxy-3-oxobutanoate + NADPH + H(+) [RHEA:13493]
  Cofactors: Mg(2+)
  Function: Involved in the biosynthesis of branched-chain amino acids (BCAA). Catalyzes an alkyl-migration followed by a ketol-acid reduction of (S)-2-acetolactate (S2AL) to yield (R)-2,3-dihydroxy-isovalerate. In the isomerase reaction, S2AL is rearranged via a Mg-dependent methyl migration to produce 3-hydroxy-3-methyl-2-ketobutyrate (HMKB). In the reductase reaction, this 2-ketoacid undergoes a metal-dependent reduction by NADPH to yield (R)-2,3-dihydroxy-isovalerate.
  Evidence for the pathway: by sequence model
Step 3 of 4: Dihydroxy-acid dehydratase, gene ilvD (SSU98_1894), UniProt A4W3W3, EC 4.2.1.9
  (2R)-2,3-dihydroxy-3-methylbutanoate => 3-methyl-2-oxobutanoate + H2O [RHEA:24809]
  (2R,3R)-2,3-dihydroxy-3-methylpentanoate => (S)-3-methyl-2-oxopentanoate + H2O [RHEA:27694]
  Cofactors: [2Fe-2S] cluster, Mg(2+)
  Function: Functions in the biosynthesis of branched-chain amino acids. Catalyzes the dehydration of (2R,3R)-2,3-dihydroxy-3-methylpentanoate (2,3-dihydroxy-3-methylvalerate) into 2-oxo-3-methylpentanoate (2-oxo-3-methylvalerate) and of (2R)-2,3-dihydroxy-3-methylbutanoate (2,3-dihydroxyisovalerate) into 2-oxo-3-methylbutanoate (2-oxoisovalerate), the penultimate precursor to L-isoleucine and L-valine, respectively.
  Evidence for the pathway: by sequence model

Pathway: L-isoleucine biosynthesis (amino-acid biosynthesis) in Streptococcus suis (strain 98HAH33).
